MNXR202115: tetraether lipid synthase

Reaction: 2 5'-deoxyadenosine (MNXM1103313) + macrocyclic archaetidylglycerol (MNXM1378314) + A (MNXM35) + 2 L-methionine (MNXM738804) = AH2 (MNXM1105763) + 2 S-adenosyl-L-methionine (MNXM1363767) + archaetidylglycerol (MNXM91373)
Not balanced or not checked.
Compounds:
- 5'-deoxyadenosine (MNXM1103313; chebi:17319), C10H13N5O3, charge 0, SMILES C[C@H]1O[C@@H](N2C=NC3=C2N=CN=C3N)[C@H](O)[C@@H]1O
- macrocyclic archaetidylglycerol (MNXM1378314; chebi:193566), C46H92O8P, charge -1, SMILES CC1CCC[C@@H](C)CCC[C@@H](C)CCC[C@@H](C)CCOC[C@@H](COP(=O)([O-])OC[C@H](O)CO)OCC[C@H](C)CCC[C@H](C)CCC[C@H](C)CCCC(C)CC1
- A (MNXM35; chebi:13193), H4*, charge 0, SMILES [H][*]([H])([H])[H]
- L-methionine (MNXM738804; chebi:57844), C5H11NO2S, charge 0, SMILES CSCC[C@H]([NH3+])C(=O)[O-]
- AH2 (MNXM1105763; chebi:17499), H4*, charge 0, SMILES [H][*]([H])([H])[H]
- S-adenosyl-L-methionine (MNXM1363767; chebi:59789), C15H23N6O5S, charge 1, SMILES C[S+](CC[C@H]([NH3+])C(=O)[O-])C[C@H]1O[C@@H](N2C=NC3=C2N=CN=C3N)[C@H](O)[C@@H]1O
- archaetidylglycerol (MNXM91373; chebi:193565), C46H94O8P, charge -1, SMILES CC(C)CCC[C@@H](C)CCC[C@@H](C)CCC[C@@H](C)CCOC[C@@H](COP(=O)([O-])OC[C@H](O)CO)OCC[C@H](C)CCC[C@H](C)CCC[C@H](C)CCCC(C)C
EC numbers: 1.21.98.5 (tetraether lipid synthase)

The same reaction in each source database:
- Rhea 74531: archaetidylglycerol + AH2 + 2 S-adenosyl-L-methionine = macrocyclic archaetidylglycerol + 2 5'-deoxyadenosine + 2 L-methionine + A + 2 H(+)
